Organism: Pseudomonas aeruginosa PAO1
Location: Cytoplasmic
General function: regulation of transcription, DNA-templated, phosphorelay signal transduction system
Specific function: DNA binding

Protein: probable two-component response regulator (PA1437)